SynGO synapse annotation of Cpeb1
GO-CAM causal activity model. Organism: Rattus norvegicus.
Rationale: Fig.1: "Interaction and co-localization of CPEB-containing cytoplasmic complex proteins" - "To assess whether these components were co-localized in dendrites, cultured neurons were coimmunostained for symplekin and each other factor and 3D deconvolved images were analyzed (Figure 1G). CPEB, PARN, Gld2 and Ngd were non-randomly co-localized with symplekin (p > 0.95), while GluR1 was not (Figure 1H). " - "These proteins were also detected in dendritic spines; 3D reconstructions of phalloidin fluorescence (Figure 1J) showed that 23.1% ± 1.24% of spines contained symplekin and 80.1% ± 2.54% of symplekin-positive spines also contained CPEB, Gld2, PARN, or Ngd immunoreactivity (n=40 cells, 1196 spines). These data indicate that the cytoplasmic polyadenylation machinery forms complexes in dendrites and at synapses.". Experimental description: - "Rat hippocampal neuron cultures were prepared as described"

Annotated activities:
1. activity of Cpeb1 [cell-based assay, confocal microscopy, immunodetection assay: PMID 22727665]
   occurs in: postsynapse (part of glutamatergic synapse (part of hippocampal formation)) [PMID 22727665]

Gene products: Cpeb1